Pathway figure: Up-regulated genes in advanced basal cell carcinoma overlaid on the KEGG “extracellular matrix–receptor interactions” pathway
Paper: The transcriptional landscape analysis of basal cell carcinomas reveals novel signalling pathways and actionable targets. Ivan V Litvinov, et al. Life Sci Alliance. 2021 Jul;4(7):e202000651. PMC8200290, F4
Automatic matches of the figure's words to Homo sapiens gene names (unchecked): CHAD, VWF, CD44, CD36, CD47

Caption: In red are significant target genes. Multiple hypothesis-corrected P-value was P = 1.4 × 10−08.
